Reactions recorded in HMDB (Homo sapiens)

2-(3,4-dihydroxyphenyl)-8-[1-(2,4-dihydroxyphenyl)-3-(3,4-dihydroxyphenyl)-2-hydroxypropyl]-3,4-dihydro-2H-1-benzopyran-3,5,7-triol = 6-(5-{8-[1-(2,4-dihydroxyphenyl)-3-(3,4-dihydroxyphenyl)-2-hydroxypropyl]-3,5,7-trihydroxy-3,4-dihydro-2H-1-benzopyran-2-yl}-2-hydroxyphenoxy)-3,4,5-trihydroxyoxane-2-carboxylic acid
2-(3,4-dihydroxyphenyl)-8-[1-(2,4-dihydroxyphenyl)-3-(3,4-dihydroxyphenyl)-2-hydroxypropyl]-3,4-dihydro-2H-1-benzopyran-3,5,7-triol = {5-[3-(2,4-dihydroxyphenyl)-3-[2-(3,4-dihydroxyphenyl)-3,5,7-trihydroxy-3,4-dihydro-2H-1-benzopyran-8-yl]-2-hydroxypropyl]-2-hydroxyphenyl}oxidanesulfonic acid
2-(3,4-dihydroxyphenyl)-8-[1-(2,4-dihydroxyphenyl)-3-(3,4-dihydroxyphenyl)-2-hydroxypropyl]-3,4-dihydro-2H-1-benzopyran-3,5,7-triol = (5-{8-[1-(2,4-dihydroxyphenyl)-3-(3,4-dihydroxyphenyl)-2-hydroxypropyl]-3,5,7-trihydroxy-3,4-dihydro-2H-1-benzopyran-2-yl}-2-hydroxyphenyl)oxidanesulfonic acid
2-(3,4-dihydroxyphenyl)-8-[1-(2,4-dihydroxyphenyl)-3-(3,4-dihydroxyphenyl)-2-hydroxypropyl]-3,4-dihydro-2H-1-benzopyran-3,5,7-triol = {[1-(2,4-dihydroxyphenyl)-3-(3,4-dihydroxyphenyl)-1-[2-(3,4-dihydroxyphenyl)-3,5,7-trihydroxy-3,4-dihydro-2H-1-benzopyran-8-yl]propan-2-yl]oxy}sulfonic acid
2-(3,4-dihydroxyphenyl)-8-[1-(2,4-dihydroxyphenyl)-3-(3,4-dihydroxyphenyl)-2-hydroxypropyl]-3,4-dihydro-2H-1-benzopyran-3,5,7-triol = 2-(3,4-dihydroxyphenyl)-8-[1-(2,4-dihydroxyphenyl)-2-hydroxy-3-(4-hydroxy-3-methoxyphenyl)propyl]-3,4-dihydro-2H-1-benzopyran-3,5,7-triol
2-(3,4-dihydroxyphenyl)-8-[1-(2,4-dihydroxyphenyl)-3-(3,4-dihydroxyphenyl)-2-hydroxypropyl]-3,4-dihydro-2H-1-benzopyran-3,5,7-triol = 8-[1-(2,4-dihydroxyphenyl)-3-(3,4-dihydroxyphenyl)-2-hydroxypropyl]-2-(4-hydroxy-3-methoxyphenyl)-3,4-dihydro-2H-1-benzopyran-3,5,7-triol
8-[3,7-dihydroxy-2-(3-hydroxyphenyl)-3,4-dihydro-2H-1-benzopyran-4-yl]-2-(3,4-dihydroxyphenyl)-3,4-dihydro-2H-1-benzopyran-3,5,7-triol = 6-(3-{4-[2-(3,4-dihydroxyphenyl)-3,5,7-trihydroxy-3,4-dihydro-2H-1-benzopyran-8-yl]-3,7-dihydroxy-3,4-dihydro-2H-1-benzopyran-2-yl}phenoxy)-3,4,5-trihydroxyoxane-2-carboxylic acid
8-[3,7-dihydroxy-2-(3-hydroxyphenyl)-3,4-dihydro-2H-1-benzopyran-4-yl]-2-(3,4-dihydroxyphenyl)-3,4-dihydro-2H-1-benzopyran-3,5,7-triol = 6-({4-[2-(3,4-dihydroxyphenyl)-3,5,7-trihydroxy-3,4-dihydro-2H-1-benzopyran-8-yl]-3-hydroxy-2-(3-hydroxyphenyl)-3,4-dihydro-2H-1-benzopyran-7-yl}oxy)-3,4,5-trihydroxyoxane-2-carboxylic acid
8-[3,7-dihydroxy-2-(3-hydroxyphenyl)-3,4-dihydro-2H-1-benzopyran-4-yl]-2-(3,4-dihydroxyphenyl)-3,4-dihydro-2H-1-benzopyran-3,5,7-triol = 6-(5-{8-[3,7-dihydroxy-2-(3-hydroxyphenyl)-3,4-dihydro-2H-1-benzopyran-4-yl]-3,5,7-trihydroxy-3,4-dihydro-2H-1-benzopyran-2-yl}-2-hydroxyphenoxy)-3,4,5-trihydroxyoxane-2-carboxylic acid
8-[3,7-dihydroxy-2-(3-hydroxyphenyl)-3,4-dihydro-2H-1-benzopyran-4-yl]-2-(3,4-dihydroxyphenyl)-3,4-dihydro-2H-1-benzopyran-3,5,7-triol = (3-{4-[2-(3,4-dihydroxyphenyl)-3,5,7-trihydroxy-3,4-dihydro-2H-1-benzopyran-8-yl]-3,7-dihydroxy-3,4-dihydro-2H-1-benzopyran-2-yl}phenyl)oxidanesulfonic acid
8-[3,7-dihydroxy-2-(3-hydroxyphenyl)-3,4-dihydro-2H-1-benzopyran-4-yl]-2-(3,4-dihydroxyphenyl)-3,4-dihydro-2H-1-benzopyran-3,5,7-triol = {4-[2-(3,4-dihydroxyphenyl)-3,5,7-trihydroxy-3,4-dihydro-2H-1-benzopyran-8-yl]-7-hydroxy-2-(3-hydroxyphenyl)-3,4-dihydro-2H-1-benzopyran-3-yl}oxidanesulfonic acid
8-[3,7-dihydroxy-2-(3-hydroxyphenyl)-3,4-dihydro-2H-1-benzopyran-4-yl]-2-(3,4-dihydroxyphenyl)-3,4-dihydro-2H-1-benzopyran-3,5,7-triol = 8-[3,7-dihydroxy-2-(3-hydroxyphenyl)-3,4-dihydro-2H-1-benzopyran-4-yl]-2-(4-hydroxy-3-methoxyphenyl)-3,4-dihydro-2H-1-benzopyran-3,5,7-triol
8-[2-(3,4-dihydroxyphenyl)-3,7-dihydroxy-3,4-dihydro-2H-1-benzopyran-4-yl]-2-(3-hydroxyphenyl)-3,4-dihydro-2H-1-benzopyran-3,5,7-triol = 6-({8-[2-(3,4-dihydroxyphenyl)-3,7-dihydroxy-3,4-dihydro-2H-1-benzopyran-4-yl]-3,5-dihydroxy-2-(3-hydroxyphenyl)-3,4-dihydro-2H-1-benzopyran-7-yl}oxy)-3,4,5-trihydroxyoxane-2-carboxylic acid
8-[2-(3,4-dihydroxyphenyl)-3,7-dihydroxy-3,4-dihydro-2H-1-benzopyran-4-yl]-2-(3-hydroxyphenyl)-3,4-dihydro-2H-1-benzopyran-3,5,7-triol = 6-(4-{3,7-dihydroxy-4-[3,5,7-trihydroxy-2-(3-hydroxyphenyl)-3,4-dihydro-2H-1-benzopyran-8-yl]-3,4-dihydro-2H-1-benzopyran-2-yl}-2-hydroxyphenoxy)-3,4,5-trihydroxyoxane-2-carboxylic acid
8-[2-(3,4-dihydroxyphenyl)-3,7-dihydroxy-3,4-dihydro-2H-1-benzopyran-4-yl]-2-(3-hydroxyphenyl)-3,4-dihydro-2H-1-benzopyran-3,5,7-triol = 6-(5-{3,7-dihydroxy-4-[3,5,7-trihydroxy-2-(3-hydroxyphenyl)-3,4-dihydro-2H-1-benzopyran-8-yl]-3,4-dihydro-2H-1-benzopyran-2-yl}-2-hydroxyphenoxy)-3,4,5-trihydroxyoxane-2-carboxylic acid
8-[2-(3,4-dihydroxyphenyl)-3,7-dihydroxy-3,4-dihydro-2H-1-benzopyran-4-yl]-2-(3-hydroxyphenyl)-3,4-dihydro-2H-1-benzopyran-3,5,7-triol = 6-{[2-(3,4-dihydroxyphenyl)-3-hydroxy-4-[3,5,7-trihydroxy-2-(3-hydroxyphenyl)-3,4-dihydro-2H-1-benzopyran-8-yl]-3,4-dihydro-2H-1-benzopyran-7-yl]oxy}-3,4,5-trihydroxyoxane-2-carboxylic acid
8-[2-(3,4-dihydroxyphenyl)-3,7-dihydroxy-3,4-dihydro-2H-1-benzopyran-4-yl]-2-(3-hydroxyphenyl)-3,4-dihydro-2H-1-benzopyran-3,5,7-triol = 6-(3-{8-[2-(3,4-dihydroxyphenyl)-3,7-dihydroxy-3,4-dihydro-2H-1-benzopyran-4-yl]-3,5,7-trihydroxy-3,4-dihydro-2H-1-benzopyran-2-yl}phenoxy)-3,4,5-trihydroxyoxane-2-carboxylic acid
8-[2-(3,4-dihydroxyphenyl)-3,7-dihydroxy-3,4-dihydro-2H-1-benzopyran-4-yl]-2-(3-hydroxyphenyl)-3,4-dihydro-2H-1-benzopyran-3,5,7-triol = (5-{3,7-dihydroxy-4-[3,5,7-trihydroxy-2-(3-hydroxyphenyl)-3,4-dihydro-2H-1-benzopyran-8-yl]-3,4-dihydro-2H-1-benzopyran-2-yl}-2-hydroxyphenyl)oxidanesulfonic acid
8-[2-(3,4-dihydroxyphenyl)-3,7-dihydroxy-3,4-dihydro-2H-1-benzopyran-4-yl]-2-(3-hydroxyphenyl)-3,4-dihydro-2H-1-benzopyran-3,5,7-triol = (3-{8-[2-(3,4-dihydroxyphenyl)-3,7-dihydroxy-3,4-dihydro-2H-1-benzopyran-4-yl]-3,5,7-trihydroxy-3,4-dihydro-2H-1-benzopyran-2-yl}phenyl)oxidanesulfonic acid
8-[2-(3,4-dihydroxyphenyl)-3,7-dihydroxy-3,4-dihydro-2H-1-benzopyran-4-yl]-2-(3-hydroxyphenyl)-3,4-dihydro-2H-1-benzopyran-3,5,7-triol = [2-(3,4-dihydroxyphenyl)-7-hydroxy-4-[3,5,7-trihydroxy-2-(3-hydroxyphenyl)-3,4-dihydro-2H-1-benzopyran-8-yl]-3,4-dihydro-2H-1-benzopyran-3-yl]oxidanesulfonic acid
8-[2-(3,4-dihydroxyphenyl)-3,7-dihydroxy-3,4-dihydro-2H-1-benzopyran-4-yl]-2-(3-hydroxyphenyl)-3,4-dihydro-2H-1-benzopyran-3,5,7-triol = 8-[3,7-dihydroxy-2-(4-hydroxy-3-methoxyphenyl)-3,4-dihydro-2H-1-benzopyran-4-yl]-2-(3-hydroxyphenyl)-3,4-dihydro-2H-1-benzopyran-3,5,7-triol
2-(3,4-dihydroxyphenyl)-8-[1-(2,4-dihydroxyphenyl)-2-hydroxy-3-(3-hydroxyphenyl)propyl]-3,4-dihydro-2H-1-benzopyran-3,5,7-triol = 6-{[2-(3,4-dihydroxyphenyl)-8-[1-(2,4-dihydroxyphenyl)-2-hydroxy-3-(3-hydroxyphenyl)propyl]-3,5-dihydroxy-3,4-dihydro-2H-1-benzopyran-7-yl]oxy}-3,4,5-trihydroxyoxane-2-carboxylic acid
2-(3,4-dihydroxyphenyl)-8-[1-(2,4-dihydroxyphenyl)-2-hydroxy-3-(3-hydroxyphenyl)propyl]-3,4-dihydro-2H-1-benzopyran-3,5,7-triol = 6-{3-[3-(2,4-dihydroxyphenyl)-3-[2-(3,4-dihydroxyphenyl)-3,5,7-trihydroxy-3,4-dihydro-2H-1-benzopyran-8-yl]-2-hydroxypropyl]phenoxy}-3,4,5-trihydroxyoxane-2-carboxylic acid
2-(3,4-dihydroxyphenyl)-8-[1-(2,4-dihydroxyphenyl)-2-hydroxy-3-(3-hydroxyphenyl)propyl]-3,4-dihydro-2H-1-benzopyran-3,5,7-triol = 6-(4-{1-[2-(3,4-dihydroxyphenyl)-3,5,7-trihydroxy-3,4-dihydro-2H-1-benzopyran-8-yl]-2-hydroxy-3-(3-hydroxyphenyl)propyl}-3-hydroxyphenoxy)-3,4,5-trihydroxyoxane-2-carboxylic acid
2-(3,4-dihydroxyphenyl)-8-[1-(2,4-dihydroxyphenyl)-2-hydroxy-3-(3-hydroxyphenyl)propyl]-3,4-dihydro-2H-1-benzopyran-3,5,7-triol = 6-(2-{1-[2-(3,4-dihydroxyphenyl)-3,5,7-trihydroxy-3,4-dihydro-2H-1-benzopyran-8-yl]-2-hydroxy-3-(3-hydroxyphenyl)propyl}-5-hydroxyphenoxy)-3,4,5-trihydroxyoxane-2-carboxylic acid
2-(3,4-dihydroxyphenyl)-8-[1-(2,4-dihydroxyphenyl)-2-hydroxy-3-(3-hydroxyphenyl)propyl]-3,4-dihydro-2H-1-benzopyran-3,5,7-triol = 6-(5-{8-[1-(2,4-dihydroxyphenyl)-2-hydroxy-3-(3-hydroxyphenyl)propyl]-3,5,7-trihydroxy-3,4-dihydro-2H-1-benzopyran-2-yl}-2-hydroxyphenoxy)-3,4,5-trihydroxyoxane-2-carboxylic acid
2-(3,4-dihydroxyphenyl)-8-[1-(2,4-dihydroxyphenyl)-2-hydroxy-3-(3-hydroxyphenyl)propyl]-3,4-dihydro-2H-1-benzopyran-3,5,7-triol = {3-[3-(2,4-dihydroxyphenyl)-3-[2-(3,4-dihydroxyphenyl)-3,5,7-trihydroxy-3,4-dihydro-2H-1-benzopyran-8-yl]-2-hydroxypropyl]phenyl}oxidanesulfonic acid
2-(3,4-dihydroxyphenyl)-8-[1-(2,4-dihydroxyphenyl)-2-hydroxy-3-(3-hydroxyphenyl)propyl]-3,4-dihydro-2H-1-benzopyran-3,5,7-triol = (5-{8-[1-(2,4-dihydroxyphenyl)-2-hydroxy-3-(3-hydroxyphenyl)propyl]-3,5,7-trihydroxy-3,4-dihydro-2H-1-benzopyran-2-yl}-2-hydroxyphenyl)oxidanesulfonic acid
2-(3,4-dihydroxyphenyl)-8-[1-(2,4-dihydroxyphenyl)-2-hydroxy-3-(3-hydroxyphenyl)propyl]-3,4-dihydro-2H-1-benzopyran-3,5,7-triol = {[1-(2,4-dihydroxyphenyl)-1-[2-(3,4-dihydroxyphenyl)-3,5,7-trihydroxy-3,4-dihydro-2H-1-benzopyran-8-yl]-3-(3-hydroxyphenyl)propan-2-yl]oxy}sulfonic acid
2-(3,4-dihydroxyphenyl)-8-[1-(2,4-dihydroxyphenyl)-2-hydroxy-3-(3-hydroxyphenyl)propyl]-3,4-dihydro-2H-1-benzopyran-3,5,7-triol = 8-[1-(2,4-dihydroxyphenyl)-2-hydroxy-3-(3-hydroxyphenyl)propyl]-2-(4-hydroxy-3-methoxyphenyl)-3,4-dihydro-2H-1-benzopyran-3,5,7-triol
8-[1-(2,4-dihydroxyphenyl)-3-(3,4-dihydroxyphenyl)-2-hydroxypropyl]-2-(3-hydroxyphenyl)-3,4-dihydro-2H-1-benzopyran-3,5,7-triol = 6-({8-[1-(2,4-dihydroxyphenyl)-3-(3,4-dihydroxyphenyl)-2-hydroxypropyl]-3,5-dihydroxy-2-(3-hydroxyphenyl)-3,4-dihydro-2H-1-benzopyran-7-yl}oxy)-3,4,5-trihydroxyoxane-2-carboxylic acid
8-[1-(2,4-dihydroxyphenyl)-3-(3,4-dihydroxyphenyl)-2-hydroxypropyl]-2-(3-hydroxyphenyl)-3,4-dihydro-2H-1-benzopyran-3,5,7-triol = 6-{4-[3-(2,4-dihydroxyphenyl)-2-hydroxy-3-[3,5,7-trihydroxy-2-(3-hydroxyphenyl)-3,4-dihydro-2H-1-benzopyran-8-yl]propyl]-2-hydroxyphenoxy}-3,4,5-trihydroxyoxane-2-carboxylic acid
8-[1-(2,4-dihydroxyphenyl)-3-(3,4-dihydroxyphenyl)-2-hydroxypropyl]-2-(3-hydroxyphenyl)-3,4-dihydro-2H-1-benzopyran-3,5,7-triol = 6-{5-[3-(2,4-dihydroxyphenyl)-2-hydroxy-3-[3,5,7-trihydroxy-2-(3-hydroxyphenyl)-3,4-dihydro-2H-1-benzopyran-8-yl]propyl]-2-hydroxyphenoxy}-3,4,5-trihydroxyoxane-2-carboxylic acid
8-[1-(2,4-dihydroxyphenyl)-3-(3,4-dihydroxyphenyl)-2-hydroxypropyl]-2-(3-hydroxyphenyl)-3,4-dihydro-2H-1-benzopyran-3,5,7-triol = 6-{4-[3-(3,4-dihydroxyphenyl)-2-hydroxy-1-[3,5,7-trihydroxy-2-(3-hydroxyphenyl)-3,4-dihydro-2H-1-benzopyran-8-yl]propyl]-3-hydroxyphenoxy}-3,4,5-trihydroxyoxane-2-carboxylic acid
8-[1-(2,4-dihydroxyphenyl)-3-(3,4-dihydroxyphenyl)-2-hydroxypropyl]-2-(3-hydroxyphenyl)-3,4-dihydro-2H-1-benzopyran-3,5,7-triol = 6-{2-[3-(3,4-dihydroxyphenyl)-2-hydroxy-1-[3,5,7-trihydroxy-2-(3-hydroxyphenyl)-3,4-dihydro-2H-1-benzopyran-8-yl]propyl]-5-hydroxyphenoxy}-3,4,5-trihydroxyoxane-2-carboxylic acid
8-[1-(2,4-dihydroxyphenyl)-3-(3,4-dihydroxyphenyl)-2-hydroxypropyl]-2-(3-hydroxyphenyl)-3,4-dihydro-2H-1-benzopyran-3,5,7-triol = 6-(3-{8-[1-(2,4-dihydroxyphenyl)-3-(3,4-dihydroxyphenyl)-2-hydroxypropyl]-3,5,7-trihydroxy-3,4-dihydro-2H-1-benzopyran-2-yl}phenoxy)-3,4,5-trihydroxyoxane-2-carboxylic acid
8-[1-(2,4-dihydroxyphenyl)-3-(3,4-dihydroxyphenyl)-2-hydroxypropyl]-2-(3-hydroxyphenyl)-3,4-dihydro-2H-1-benzopyran-3,5,7-triol = {5-[3-(2,4-dihydroxyphenyl)-2-hydroxy-3-[3,5,7-trihydroxy-2-(3-hydroxyphenyl)-3,4-dihydro-2H-1-benzopyran-8-yl]propyl]-2-hydroxyphenyl}oxidanesulfonic acid
8-[1-(2,4-dihydroxyphenyl)-3-(3,4-dihydroxyphenyl)-2-hydroxypropyl]-2-(3-hydroxyphenyl)-3,4-dihydro-2H-1-benzopyran-3,5,7-triol = (3-{8-[1-(2,4-dihydroxyphenyl)-3-(3,4-dihydroxyphenyl)-2-hydroxypropyl]-3,5,7-trihydroxy-3,4-dihydro-2H-1-benzopyran-2-yl}phenyl)oxidanesulfonic acid
8-[1-(2,4-dihydroxyphenyl)-3-(3,4-dihydroxyphenyl)-2-hydroxypropyl]-2-(3-hydroxyphenyl)-3,4-dihydro-2H-1-benzopyran-3,5,7-triol = {[1-(2,4-dihydroxyphenyl)-3-(3,4-dihydroxyphenyl)-1-[3,5,7-trihydroxy-2-(3-hydroxyphenyl)-3,4-dihydro-2H-1-benzopyran-8-yl]propan-2-yl]oxy}sulfonic acid
8-[1-(2,4-dihydroxyphenyl)-3-(3,4-dihydroxyphenyl)-2-hydroxypropyl]-2-(3-hydroxyphenyl)-3,4-dihydro-2H-1-benzopyran-3,5,7-triol = 8-[1-(2,4-dihydroxyphenyl)-2-hydroxy-3-(4-hydroxy-3-methoxyphenyl)propyl]-2-(3-hydroxyphenyl)-3,4-dihydro-2H-1-benzopyran-3,5,7-triol
8-[3,7-dihydroxy-2-(3-hydroxyphenyl)-3,4-dihydro-2H-1-benzopyran-4-yl]-2-(3-hydroxyphenyl)-3,4-dihydro-2H-1-benzopyran-3,5,7-triol = 6-({8-[3,7-dihydroxy-2-(3-hydroxyphenyl)-3,4-dihydro-2H-1-benzopyran-4-yl]-3,5-dihydroxy-2-(3-hydroxyphenyl)-3,4-dihydro-2H-1-benzopyran-7-yl}oxy)-3,4,5-trihydroxyoxane-2-carboxylic acid
8-[3,7-dihydroxy-2-(3-hydroxyphenyl)-3,4-dihydro-2H-1-benzopyran-4-yl]-2-(3-hydroxyphenyl)-3,4-dihydro-2H-1-benzopyran-3,5,7-triol = 6-(3-{3,7-dihydroxy-4-[3,5,7-trihydroxy-2-(3-hydroxyphenyl)-3,4-dihydro-2H-1-benzopyran-8-yl]-3,4-dihydro-2H-1-benzopyran-2-yl}phenoxy)-3,4,5-trihydroxyoxane-2-carboxylic acid
8-[3,7-dihydroxy-2-(3-hydroxyphenyl)-3,4-dihydro-2H-1-benzopyran-4-yl]-2-(3-hydroxyphenyl)-3,4-dihydro-2H-1-benzopyran-3,5,7-triol = 3,4,5-trihydroxy-6-{[3-hydroxy-2-(3-hydroxyphenyl)-4-[3,5,7-trihydroxy-2-(3-hydroxyphenyl)-3,4-dihydro-2H-1-benzopyran-8-yl]-3,4-dihydro-2H-1-benzopyran-7-yl]oxy}oxane-2-carboxylic acid
8-[3,7-dihydroxy-2-(3-hydroxyphenyl)-3,4-dihydro-2H-1-benzopyran-4-yl]-2-(3-hydroxyphenyl)-3,4-dihydro-2H-1-benzopyran-3,5,7-triol = 6-(3-{8-[3,7-dihydroxy-2-(3-hydroxyphenyl)-3,4-dihydro-2H-1-benzopyran-4-yl]-3,5,7-trihydroxy-3,4-dihydro-2H-1-benzopyran-2-yl}phenoxy)-3,4,5-trihydroxyoxane-2-carboxylic acid
8-[3,7-dihydroxy-2-(3-hydroxyphenyl)-3,4-dihydro-2H-1-benzopyran-4-yl]-2-(3-hydroxyphenyl)-3,4-dihydro-2H-1-benzopyran-3,5,7-triol = (3-{3,7-dihydroxy-4-[3,5,7-trihydroxy-2-(3-hydroxyphenyl)-3,4-dihydro-2H-1-benzopyran-8-yl]-3,4-dihydro-2H-1-benzopyran-2-yl}phenyl)oxidanesulfonic acid
8-[3,7-dihydroxy-2-(3-hydroxyphenyl)-3,4-dihydro-2H-1-benzopyran-4-yl]-2-(3-hydroxyphenyl)-3,4-dihydro-2H-1-benzopyran-3,5,7-triol = (3-{8-[3,7-dihydroxy-2-(3-hydroxyphenyl)-3,4-dihydro-2H-1-benzopyran-4-yl]-3,5,7-trihydroxy-3,4-dihydro-2H-1-benzopyran-2-yl}phenyl)oxidanesulfonic acid
8-[3,7-dihydroxy-2-(3-hydroxyphenyl)-3,4-dihydro-2H-1-benzopyran-4-yl]-2-(3-hydroxyphenyl)-3,4-dihydro-2H-1-benzopyran-3,5,7-triol = [7-hydroxy-2-(3-hydroxyphenyl)-4-[3,5,7-trihydroxy-2-(3-hydroxyphenyl)-3,4-dihydro-2H-1-benzopyran-8-yl]-3,4-dihydro-2H-1-benzopyran-3-yl]oxidanesulfonic acid
8-[1-(2,4-dihydroxyphenyl)-2-hydroxy-3-(3-hydroxyphenyl)propyl]-2-(3-hydroxyphenyl)-3,4-dihydro-2H-1-benzopyran-3,5,7-triol = 6-({8-[1-(2,4-dihydroxyphenyl)-2-hydroxy-3-(3-hydroxyphenyl)propyl]-3,5-dihydroxy-2-(3-hydroxyphenyl)-3,4-dihydro-2H-1-benzopyran-7-yl}oxy)-3,4,5-trihydroxyoxane-2-carboxylic acid
8-[1-(2,4-dihydroxyphenyl)-2-hydroxy-3-(3-hydroxyphenyl)propyl]-2-(3-hydroxyphenyl)-3,4-dihydro-2H-1-benzopyran-3,5,7-triol = 6-{3-[3-(2,4-dihydroxyphenyl)-2-hydroxy-3-[3,5,7-trihydroxy-2-(3-hydroxyphenyl)-3,4-dihydro-2H-1-benzopyran-8-yl]propyl]phenoxy}-3,4,5-trihydroxyoxane-2-carboxylic acid
8-[1-(2,4-dihydroxyphenyl)-2-hydroxy-3-(3-hydroxyphenyl)propyl]-2-(3-hydroxyphenyl)-3,4-dihydro-2H-1-benzopyran-3,5,7-triol = 3,4,5-trihydroxy-6-{3-hydroxy-4-[2-hydroxy-3-(3-hydroxyphenyl)-1-[3,5,7-trihydroxy-2-(3-hydroxyphenyl)-3,4-dihydro-2H-1-benzopyran-8-yl]propyl]phenoxy}oxane-2-carboxylic acid
8-[1-(2,4-dihydroxyphenyl)-2-hydroxy-3-(3-hydroxyphenyl)propyl]-2-(3-hydroxyphenyl)-3,4-dihydro-2H-1-benzopyran-3,5,7-triol = 3,4,5-trihydroxy-6-{5-hydroxy-2-[2-hydroxy-3-(3-hydroxyphenyl)-1-[3,5,7-trihydroxy-2-(3-hydroxyphenyl)-3,4-dihydro-2H-1-benzopyran-8-yl]propyl]phenoxy}oxane-2-carboxylic acid
8-[1-(2,4-dihydroxyphenyl)-2-hydroxy-3-(3-hydroxyphenyl)propyl]-2-(3-hydroxyphenyl)-3,4-dihydro-2H-1-benzopyran-3,5,7-triol = 6-(3-{8-[1-(2,4-dihydroxyphenyl)-2-hydroxy-3-(3-hydroxyphenyl)propyl]-3,5,7-trihydroxy-3,4-dihydro-2H-1-benzopyran-2-yl}phenoxy)-3,4,5-trihydroxyoxane-2-carboxylic acid
8-[1-(2,4-dihydroxyphenyl)-2-hydroxy-3-(3-hydroxyphenyl)propyl]-2-(3-hydroxyphenyl)-3,4-dihydro-2H-1-benzopyran-3,5,7-triol = {3-[3-(2,4-dihydroxyphenyl)-2-hydroxy-3-[3,5,7-trihydroxy-2-(3-hydroxyphenyl)-3,4-dihydro-2H-1-benzopyran-8-yl]propyl]phenyl}oxidanesulfonic acid
8-[1-(2,4-dihydroxyphenyl)-2-hydroxy-3-(3-hydroxyphenyl)propyl]-2-(3-hydroxyphenyl)-3,4-dihydro-2H-1-benzopyran-3,5,7-triol = (3-{8-[1-(2,4-dihydroxyphenyl)-2-hydroxy-3-(3-hydroxyphenyl)propyl]-3,5,7-trihydroxy-3,4-dihydro-2H-1-benzopyran-2-yl}phenyl)oxidanesulfonic acid
8-[1-(2,4-dihydroxyphenyl)-2-hydroxy-3-(3-hydroxyphenyl)propyl]-2-(3-hydroxyphenyl)-3,4-dihydro-2H-1-benzopyran-3,5,7-triol = {[1-(2,4-dihydroxyphenyl)-3-(3-hydroxyphenyl)-1-[3,5,7-trihydroxy-2-(3-hydroxyphenyl)-3,4-dihydro-2H-1-benzopyran-8-yl]propan-2-yl]oxy}sulfonic acid
2-(3,4-dihydroxyphenyl)-5,7-dihydroxy-3-[(3,4,5-trihydroxy-6-methyloxan-2-yl)oxy]-4H-chromen-4-one = 6-(4-{5,7-dihydroxy-4-oxo-3-[(3,4,5-trihydroxy-6-methyloxan-2-yl)oxy]-4H-chromen-2-yl}-2-hydroxyphenoxy)-3,4,5-trihydroxyoxane-2-carboxylic acid
2-(3,4-dihydroxyphenyl)-5,7-dihydroxy-3-[(3,4,5-trihydroxy-6-methyloxan-2-yl)oxy]-4H-chromen-4-one = 6-(5-{5,7-dihydroxy-4-oxo-3-[(3,4,5-trihydroxy-6-methyloxan-2-yl)oxy]-4H-chromen-2-yl}-2-hydroxyphenoxy)-3,4,5-trihydroxyoxane-2-carboxylic acid
2-(3,4-dihydroxyphenyl)-5,7-dihydroxy-3-[(3,4,5-trihydroxy-6-methyloxan-2-yl)oxy]-4H-chromen-4-one = 6-{[2-(3,4-dihydroxyphenyl)-7-hydroxy-4-oxo-3-[(3,4,5-trihydroxy-6-methyloxan-2-yl)oxy]-4H-chromen-5-yl]oxy}-3,4,5-trihydroxyoxane-2-carboxylic acid
2-(3,4-dihydroxyphenyl)-3,5-dihydroxy-7-{[3,4,5-trihydroxy-6-(hydroxymethyl)oxan-2-yl]oxy}-4H-chromen-4-one = 6-[4-(3,5-dihydroxy-4-oxo-7-{[3,4,5-trihydroxy-6-(hydroxymethyl)oxan-2-yl]oxy}-4H-chromen-2-yl)-2-hydroxyphenoxy]-3,4,5-trihydroxyoxane-2-carboxylic acid
2-(3,4-dihydroxyphenyl)-3,5-dihydroxy-7-{[3,4,5-trihydroxy-6-(hydroxymethyl)oxan-2-yl]oxy}-4H-chromen-4-one = 6-[5-(3,5-dihydroxy-4-oxo-7-{[3,4,5-trihydroxy-6-(hydroxymethyl)oxan-2-yl]oxy}-4H-chromen-2-yl)-2-hydroxyphenoxy]-3,4,5-trihydroxyoxane-2-carboxylic acid